EC 1.9.6.1: nitrate reductase (cytochrome) (BRENDA) (part 2 of 3)
Reaction: 2 ferrocytochrome + 2 H+ +

Jacques, J.G.; Burlat, B.; Arnoux, P.; Sabaty, M.; Guigliarelli, B.; Leger, C.; Pignol, D.; Fourmond, V. Kinetics of substrate inhibition of periplasmic nitrate reductase (2014), Biochim. Biophys. Acta, 1837, 1801-1809 .
Organisms: Cereibacter sphaeroides, Cereibacter sphaeroides DSM 158
Protein: napA (Q53176) [Cereibacter sphaeroides, Cereibacter sphaeroides DSM 158]
Natural substrates and products: 2 ferrocytochrome + 2 H+ + nitrate -> 2 ferricytochrome + nitrite [Cereibacter sphaeroides, Cereibacter sphaeroides DSM 158]
Substrates and products: the MoCo in Rhodobacter sphaeroides periplasmic nitrate reductase (NapAB) is subject to a slow, irreversible reductive activation [Cereibacter sphaeroides, Cereibacter sphaeroides DSM 158]
Cofactors: cytochrome c (two surface-exposed c-type hemes, NapB) [Cereibacter sphaeroides]; molybdenum cofactor (i.e. MoCo, the EPR signature of the MoCo is heterogeneous. The MoCo in Rhodobacter sphaeroides periplasmic nitrate reductase (NapAB) is subject to a slow, irreversible reductive activation. The inactive form features an open, oxidized pyranopterin, which is closed upon reduction. Distict from that, a slow, reversible inactivation/reactivation process occurs at high nitrate concentration, overview) [Cereibacter sphaeroides]; [4Fe-4S] cluster (in close proximity to the MoCo) [Cereibacter sphaeroides]
Metals and ions: Molybdenum (within the molybdenum cofactor. The coordination sphere of the Mo ion consists of the four thiolate ligands of two pyranopterins, a sulfur atom from a cysteine that attaches the MoCo to the protein backbone, and a sixth inorganic ligand, proposed to be oxygen or more recently sulfur) [Cereibacter sphaeroides]
Inhibitors (-): nitrate (at high substrate concentration, substrate inhibition occurs, mechanism of substrate inhibition in Nap, and kinetics, overview) [Cereibacter sphaeroides]
KM: steady-state kinetics during activation and inactivation of the enzyme, chronoamperometry, overview. The inactive species exists under three redox states, and the active form must exist in different redox states within the catalytic cycle [Cereibacter sphaeroides]
Function: evolution (the enzyme belongs to the DMSO reductase family) [Cereibacter sphaeroides]
Localisation: periplasm [Cereibacter sphaeroides]
Subunits: heterodimer [Cereibacter sphaeroides]
pH optimum: 6 (assay at) [Cereibacter sphaeroides]
Temperature optimum: 25 °C (assay at) [Cereibacter sphaeroides]
Names used: NapA [Cereibacter sphaeroides]; periplasmic nitrate reductase [Cereibacter sphaeroides]

Gonzalez, P.; Rivas, M.; Mota, C.; Brondino, C.; Moura, I.; Moura, J. Periplasmic nitrate reductases and formate dehydrogenases biological control of the chemical properties of Mo and W for fine tuning of reactivity, substrate specificity and metabolic role (2013), Coord. Chem. Rev., 257, 315-331 .
Organisms: Anaeromyxobacter dehalogenans, Bradyrhizobium japonicum, Shewanella oneidensis, Wolinella succinogenes, Campylobacter jejuni subsp. jejuni, Campylobacter jejuni subsp. jejuni ATCC 700819, Cereibacter sphaeroides, Cupriavidus necator, Cupriavidus necator H16 / ATCC 23440 / NCIB 10442 / S-10-1, Desulfitobacterium hafniense, Desulfovibrio desulfuricans, Escherichia coli, Paracoccus denitrificans, Paracoccus pantotrophus, Paracoccus pantotrophus GB17, Pseudomonas sp., Pseudomonas sp. G-179, Shewanella gelidimarina
Protein: Q2IPE7 [Anaeromyxobacter dehalogenans]; napA (Q9PPD9) [Campylobacter jejuni subsp. jejuni, Campylobacter jejuni subsp. jejuni ATCC 700819]; napA (Q53176) [Cereibacter sphaeroides]; napA (P39185) [Cupriavidus necator, Cupriavidus necator H16 / ATCC 23440 / NCIB 10442 / S-10-1]; A0A098B5Y5 [Desulfitobacterium hafniense]; napA (P81186) [Desulfovibrio desulfuricans]; napA (P33937) [Escherichia coli]; napA (A1BB88) [Paracoccus denitrificans]; napA (Q56350) [Paracoccus pantotrophus, Paracoccus pantotrophus GB17]; Q9RC05 [Pseudomonas sp., Pseudomonas sp. G-179]; napA-beta (E2F391) [Shewanella gelidimarina]
Reaction and mechanism: 2 ferrocytochrome + 2 H+ + nitrate = 2 ferricytochrome + nitrite + H2O (sulfur-shift mechanism catalytic mechanism, defined by a change in the Mo ion coordination, which involves a first-to-second shell displacement (shift) of the sulfur from the Cys, resulting in a free coordination position that is used by the enzyme to bind the substrate with a low energy cost, molybdenum coordinates an oxygen atom from the substrate, an oxygen atom from the substrate is transferred to the Mo ion, and later released as a water molecule. The reaction requires two electrons, which are provided by external reducing species, and two protons that are obtained from the solvent either directly or indirectly mediated by residues from the enzyme catalytic pocket) [Bradyrhizobium japonicum, Wolinella succinogenes, Shewanella oneidensis, Desulfitobacterium hafniense, Anaeromyxobacter dehalogenans, Campylobacter jejuni subsp. jejuni, Paracoccus denitrificans]; 2 ferrocytochrome + 2 H+ + nitrate = 2 ferricytochrome + nitrite + H2O (sulfur-shift mechanism catalytic mechanism, detailed overview. The mechanism is defined by a change in the Mo ion coordination, which involves a first-to-second shell displacement (shift) of the sulfur from the Cys, resulting in a free coordination position that is used by the enzyme to bind the substrate with a low energy cost, molybdenum coordinates an oxygen atom from the substrate, an oxygen atom from the substrate is transferred to the Mo ion, and later released as a water molecule. The reaction requires two electrons, which are provided by external reducing species, and two protons that are obtained from the solvent either directly or indirectly mediated by residues from the enzyme catalytic pocket) [Desulfovibrio desulfuricans, Paracoccus pantotrophus, Pseudomonas sp., Cupriavidus necator, Cereibacter sphaeroides, Shewanella gelidimarina, Escherichia coli]
Natural substrates and products: 2 ferrocytochrome + 2 H+ + nitrate -> 2 ferricytochrome + nitrite [Bradyrhizobium japonicum, Wolinella succinogenes, Shewanella oneidensis, Desulfovibrio desulfuricans, Paracoccus pantotrophus, Pseudomonas sp., Cupriavidus necator, Cereibacter sphaeroides, Shewanella gelidimarina, Desulfitobacterium hafniense, Anaeromyxobacter dehalogenans, Campylobacter jejuni subsp. jejuni, Paracoccus denitrificans, Escherichia coli, Campylobacter jejuni subsp. jejuni ATCC 700819, Cupriavidus necator H16 / ATCC 23440 / NCIB 10442 / S-10-1, Pseudomonas sp. G-179, Paracoccus pantotrophus GB17]
Cofactors: cytochrome c [Bradyrhizobium japonicum, Wolinella succinogenes, Shewanella oneidensis, Desulfitobacterium hafniense, Anaeromyxobacter dehalogenans, Campylobacter jejuni subsp. jejuni, Paracoccus denitrificans]; cytochrome c (i.e. NapB, contains two c-type hemes and is assembled and secreted into the periplasm by the Ccm (cytochrome c maturation) machinery independently from enzyme NapA. Once in the periplasm they form the heterodimer NapAB) [Desulfovibrio desulfuricans, Paracoccus pantotrophus, Pseudomonas sp., Cupriavidus necator, Cereibacter sphaeroides, Shewanella gelidimarina, Escherichia coli]; molybdenum cofactor [Bradyrhizobium japonicum, Wolinella succinogenes, Shewanella oneidensis, Desulfitobacterium hafniense, Anaeromyxobacter dehalogenans, Campylobacter jejuni subsp. jejuni, Paracoccus denitrificans]; molybdenum cofactor (synthesis of the Mo-pyranopterin cofactor, overview) [Desulfovibrio desulfuricans, Paracoccus pantotrophus, Pseudomonas sp., Cupriavidus necator, Cereibacter sphaeroides, Shewanella gelidimarina, Escherichia coli]; [4Fe-4S] cluster [Bradyrhizobium japonicum, Wolinella succinogenes, Shewanella oneidensis, Desulfovibrio desulfuricans, Paracoccus pantotrophus, Pseudomonas sp., Cupriavidus necator, Cereibacter sphaeroides, Shewanella gelidimarina, Desulfitobacterium hafniense, Anaeromyxobacter dehalogenans, Campylobacter jejuni subsp. jejuni, Paracoccus denitrificans, Escherichia coli]
Metals and ions: Fe2+ (in the heme/cytochrome cofactor) [Bradyrhizobium japonicum, Wolinella succinogenes, Shewanella oneidensis, Desulfovibrio desulfuricans, Paracoccus pantotrophus, Pseudomonas sp., Cupriavidus necator, Cereibacter sphaeroides, Shewanella gelidimarina, Desulfitobacterium hafniense, Anaeromyxobacter dehalogenans, Campylobacter jejuni subsp. jejuni, Paracoccus denitrificans, Escherichia coli]; Mo(VI) [Bradyrhizobium japonicum, Wolinella succinogenes, Shewanella oneidensis, Desulfitobacterium hafniense, Anaeromyxobacter dehalogenans, Campylobacter jejuni subsp. jejuni, Paracoccus denitrificans]; Mo(VI) (coordinates a cysteine and a sulfido residue) [Desulfovibrio desulfuricans, Paracoccus pantotrophus, Pseudomonas sp., Cupriavidus necator, Cereibacter sphaeroides, Shewanella gelidimarina, Escherichia coli]
Function: evolution (the prokaryotic nitrate reductases can be subgrouped as respiratory nitrate reductases (Nar), assimilatory nitrate reductases (Nas), and periplasmic nitrate reductases (Nap). Periplasmic nitrate reductase (Nap) and formate dehydrogenase (Fdh), both belonging to the DMSO reductase family, subfamily I, have a very similar structure, but very different activities. The show key differences that tune them for completely different functions in living cells. Both enzymes share almost identical three-dimensional protein foldings and active sites, in terms of coordination number, geometry and nature of the ligands. The substrates of both enzymes (nitrate and formate) are polyatomic anions that also share similar charge and stereochemistry. In terms of the catalytic mechanism, both enzymes have a common activation mechanism (the sulfur-shift mechanism) that ensures a constant coordination number around the metal ion during the catalytic cycle. In spite of these similarities, they catalyze very different reactions: Nap abstracts an oxygen atom from nitrate releasing nitrite, whereas FdH catalyzes a hydrogen atom transfer from formate and releases carbon dioxide. Detailed comparison, overview. A key difference between the catalytic mechanisms of Nap and FdH is the fact that only Mo is used to reduce nitrate but in Fdhs both Mo and W are catalytically competent to oxidize formate to carbon dioxide) [Paracoccus pantotrophus, Pseudomonas sp., Cupriavidus necator, Cereibacter sphaeroides, Shewanella gelidimarina, Escherichia coli]; evolution (the prokaryotic nitrate reductases can be subgrouped as respiratory nitrate reductases (Nar), assimilatory nitrate reductases (Nas), and periplasmic nitrate reductases (Nap). Periplasmic nitrate reductase (Nap) belongs to the DMSO reductase family, subfamily I) [Bradyrhizobium japonicum, Wolinella succinogenes, Shewanella oneidensis, Desulfitobacterium hafniense, Anaeromyxobacter dehalogenans, Campylobacter jejuni subsp. jejuni, Paracoccus denitrificans]; evolution (the prokaryotic nitrate reductases can be subgrouped as respiratory nitrate reductases (Nar), assimilatory nitrate reductases (Nas), and periplasmic nitrate reductases (Nap). Periplasmic nitrate reductase (Nap) from Desulfovibrio desulfuricans and formate dehydrogenase (Fdh) from Escherichia coli K-12, both belonging to the DMSO reductase family, subfamily I, have a very similar structure, but very different activities. The show key differences that tune them for completely different functions in living cells. Both enzymes share almost identical three-dimensional protein foldings and active sites, in terms of coordination number, geometry and nature of the ligands. The substrates of both enzymes (nitrate and formate) are polyatomic anions that also share similar charge and stereochemistry. In terms of the catalytic mechanism, both enzymes have a common activation mechanism (the sulfur-shift mechanism) that ensures a constant coordination number around the metal ion during the catalytic cycle. In spite of these similarities, they catalyze very different reactions: Nap abstracts an oxygen atom from nitrate releasing nitrite, whereas FdH catalyzes a hydrogen atom transfer from formate and releases carbon dioxide. Detailed comparison, overview. A key difference between the catalytic mechanisms of Nap and FdH is the fact that only Mo is used to reduce nitrate but in Fdhs both Mo and W are catalytically competent to oxidize formate to carbon dioxide) [Desulfovibrio desulfuricans]; the enzyme shows a sulfur-shift mechanism catalytic mechanism, the active site is deeply buried and centered on the Mo atom, which is hexacoordinated to four sulfur atoms of two pyranopterin guanosine dinucleotides, one inorganic sulfur, and one S (Nap) atom from the side chain of a Cys, structure. Above the region of the metal center, the enzyme presents an arginine residue, Arg354,that is proposed to be key for stabilization and substrate binding. The side chain of this residues probably interacts electrostatically with the substrates, compensating for the negative charge and favoring their interaction with the negatively charged active site. Comparisons of reaction mechanisms of members of the DMSO reductase family and structure analysis and modelling, overview. The NapA, product of the napA gene, is the catalytic subunit that contains the Mo-bisPGD and one 4Fe-4S center involved in electron transfer. Similar to other periplasmic Mo- and W-enzymes, immature NapA contains a signal peptide that is recognized by the TAT (twin arginine translocator) system. Prior to translocation, the two metallic cofactors are incorporated into NapA with the aid of the chaperone NapD, which accompanies the assembled metalloenzyme to the transporter, maturation mechanism of Mo. NapB contains two c-type hemes and is assembled and secreted into the periplasm by the Ccm (cytochrome c maturation) machinery independently from NapA. Once in the periplasm they form the heterodimer NapAB, except in the case of monomeric Naps. It is remarkable that napM is present only when the napB gene is absent. NapM is a tetrahemic c-type cytochrome. This cytochrome may mediate electron transfer to NapA in a similar way that NapB does in heterodimeric Naps. NapC is a membrane-anchored protein harboring four c-type hemes belonging to the NapC/NirT family. In bacteria like Desulfovibrio desulfuricans ATCC 27774 and Escherichia coli K12, where nitrate reduction catalyzed by Nap is coupled to an energy conserving process, the genes napG and napH are always present [Desulfovibrio desulfuricans]
Function: the enzyme shows a sulfur-shift mechanism catalytic mechanism, the active site is deeply buried and centered on the Mo atom, which is hexacoordinated to four sulfur atoms of two pyranopterin guanosine dinucleotides, one inorganic sulfur, and one S (Nap) atom from the side chain of a Cys, structure. Above the region of the metal center, the enzyme presents an arginine residue, that is proposed to be key for stabilization and substrate binding. The side chain of this residues probably interacts electrostatically with the substrates, compensating for the negative charge and favoring their interaction with the negatively charged active site. Comparisons of reaction mechanisms of members of the DMSO reductase family and structure analysis and modelling, overview. The NapA (product of the napA gene) is the catalytic subunit that contains the Mo-bis-PGD and one 4Fe-4S center involved in electron transfer. Similar to other periplasmic Mo- and W-enzymes, immature NapA contains a signal peptide that is recognized by the TAT (twin arginine translocator) system. Prior to translocation, the two metallic cofactors are incorporated into NapA with the aid of the chaperone NapD, which accompanies the assembled metalloenzyme to the transporter, maturation mechanism of Mo. NapB contains two c-type hemes and is assembled and secreted into the periplasm by the Ccm (cytochrome c maturation) machinery independently from NapA. Once in the periplasm they form the heterodimer NapAB, except in the case of monomeric Naps. It is remarkable that napM is present only when the napB gene is absent. NapM is a tetrahemic c-type cytochrome. This cytochrome may mediate electron transfer to NapA in a similar way that NapB does in heterodimeric Naps. NapC is a membrane-anchored protein harboring four c-type hemes belonging to the NapC/NirT family. In some bacteria, where nitrate reduction catalyzed by Nap is coupled to an energy conserving process, the genes napG and napH are always present. Nap from Paracoccus pantotrophus catalyzes nitrate reduction to consume the excess of reducing equivalents generated by consumption of the carbon source, which is in agreement with the lack of napG and napH genes [Paracoccus pantotrophus]; the enzyme shows a sulfur-shift mechanism catalytic mechanism, the active site is deeply buried and centered on the Mo atom, which is hexacoordinated to four sulfur atoms of two pyranopterin guanosine dinucleotides, one inorganic sulfur, and one S (Nap) atom from the side chain of a Cys, structure. Above the region of the metal center, the enzyme presents an arginine residue, that is proposed to be key for stabilization and substrate binding. The side chain of this residues probably interacts electrostatically with the substrates, compensating for the negative charge and favoring their interaction with the negatively charged active site. Comparisons of reaction mechanisms of members of the DMSO reductase family and structure analysis and modelling, overview. The NapA (product of the napA gene) is the catalytic subunit that contains the Mo-bisPGD and one 4Fe-4S center involved in electron transfer. Similar to other periplasmic Mo- and W-enzymes, immature NapA contains a signal peptide that is recognized by the TAT (Twin Arginine Translocator) system. Prior to translocation, the two metallic cofactors are incorporated into NapA with the aid of the chaperone NapD, which accompanies the assembled metalloenzyme to the transporter, maturation mechanism of Mo. NapB contains two c-type hemes and is assembled and secreted into the periplasm by the Ccm (cytochrome c maturation) machinery independently from NapA. Once in the periplasm they form the heterodimer NapAB, except in the case of monomeric Naps. It is remarkable that napM is present only when the napB gene is absent. NapM is a tetrahemic c-type cytochrome. This cytochrome may mediate electron transfer to NapA in a similar way that NapB does in heterodimeric Naps. NapC is a membrane-anchored protein harboring four c-type hemes belonging to the NapC/NirT family. In some bacteria, where nitrate reduction catalyzed by Nap is coupled to an energy conserving process, the genes napG and napH are always present. But the Nap from Pseudomonas sp. G-179 lacks these two genes [Pseudomonas sp.]
Function: the enzyme shows a sulfur-shift mechanism catalytic mechanism, the active site is deeply buried and centered on the Mo atom, which is hexacoordinated to four sulfur atoms of two pyranopterin guanosine dinucleotides, one inorganic sulfur, and one S (Nap) atom from the side chain of a Cys, structure. Above the region of the metal center, the enzyme presents an arginine residue, that is proposed to be key for stabilization and substrate binding. The side chain of this residues probably interacts electrostatically with the substrates, compensating for the negative charge and favoring their interaction with the negatively charged active site. Comparisons of reaction mechanisms of members of the DMSO reductase family and structure analysis and modelling, overview. The NapA (product of the napA gene) is the catalytic subunit that contains the Mo-bisPGD and one 4Fe-4S center involved in electron transfer. Similar to other periplasmic Mo- and W-enzymes, immature NapA contains a signal peptide that is recognized by the TAT (Twin Arginine Translocator) system. Prior to translocation, the two metallic cofactors are incorporated into NapA with the aid of the chaperone NapD, which accompanies the assembled metalloenzyme to the transporter, maturation mechanism of Mo. NapB contains two c-type hemes and is assembled and secreted into the periplasm by the Ccm (cytochrome c maturation) machinery independently from NapA. Once in the periplasm they form the heterodimer NapAB, except in the case of monomeric Naps. It is remarkable that napM is present only when the napB gene is absent. NapM is a tetrahemic c-type cytochrome. This cytochrome may mediate electron transfer to NapA in a similar way that NapB does in heterodimeric Naps. NapC is a membrane-anchored protein harboring four c-type hemes belonging to the NapC/NirT family. In some bacteria, where nitrate reduction catalyzed by Nap is coupled to an energy conserving process, the genes napG and napH are always present. Nap from Cupriavidus necator catalyzes nitrate reduction to consume the excess of reducing equivalents generated by consumption of the carbon source, which is in agreement with the lack of napG and napH genes [Cupriavidus necator]; the enzyme shows a sulfur-shift mechanism catalytic mechanism, the active site is deeply buried and centered on the Mo atom, which is hexacoordinated to four sulfur atoms of two pyranopterin guanosine dinucleotides, one inorganic sulfur, and one S (Nap) atom from the side chain of a Cys, structure. Above the region of the metal center, the enzyme presents an arginine residue, that is proposed to be key for stabilization and substrate binding. The side chain of this residues probably interacts electrostatically with the substrates, compensating for the negative charge and favoring their interaction with the negatively charged active site. Comparisons of reaction mechanisms of members of the DMSO reductase family and structure analysis and modelling, overview. The NapA (product of the napA gene) is the catalytic subunit that contains the Mo-bisPGD and one 4Fe-4S center involved in electron transfer. Similar to other periplasmic Mo- and W-enzymes, immature NapA contains a signal peptide that is recognized by the TAT (twin arginine translocator) system. Prior to translocation, the two metallic cofactors are incorporated into NapA with the aid of the chaperone NapD, which accompanies the assembled metalloenzyme to the transporter, maturation mechanism of Mo. NapB contains two c-type hemes and is assembled and secreted into the periplasm by the Ccm (cytochrome c maturation) machinery independently from NapA. Once in the periplasm they form the heterodimer NapAB, except in the case of monomeric Naps. It is remarkable that napM is present only when the napB gene is absent. NapM is a tetrahemic c-type cytochrome. This cytochrome may mediate electron transfer to NapA in a similar way that NapB does in heterodimeric Naps. NapC is a membrane-anchored protein harboring four c-type hemes belonging to the NapC/NirT family. In some bacteria, where nitrate reduction catalyzed by Nap is coupled to an energy conserving process, the genes napG and napH are always present. Nap from Rhodobacter sphaeroides catalyzes nitrate reduction to consume the excess of reducing equivalents generated by consumption of the carbon source, which is in agreement with the lack of napG and napH genes [Cereibacter sphaeroides]
Function: the enzyme shows a sulfur-shift mechanism catalytic mechanism, the active site is deeply buried and centered on the Mo atom, which is hexacoordinated to four sulfur atoms of two pyranopterin guanosine dinucleotides, one inorganic sulfur, and one S (Nap) atom from the side chain of a Cys, structure. Above the region of the metal center, the enzyme presents an arginine residue, that is proposed to be key for stabilization and substrate binding. The side chain of this residues probably interacts electrostatically with the substrates, compensating for the negative charge and favoring their interaction with the negatively charged active site. Comparisons of reaction mechanisms of members of the DMSO reductase family and structure analysis and modelling, overview. The NapA (product of the napA gene) is the catalytic subunit that contains the Mo-bisPGD and one 4Fe-4S center involved in electron transfer. Similar to other periplasmic Mo- and W-enzymes, immature NapA contains a signal peptide that is recognized by the TAT (twin arginine translocator) system. Prior to translocation, the two metallic cofactors are incorporated into NapA with the aid of the chaperone NapD, which accompanies the assembled metalloenzyme to the transporter, maturation mechanism of Mo. NapB contains two c-type hemes and is assembled and secreted into the periplasm by the Ccm (cytochrome c maturation) machinery independently from NapA. Once in the periplasm they form the heterodimer NapAB, except in the case of monomeric Naps. It is remarkable that napM is present only when the napB gene is absent. NapM is a tetrahemic c-type cytochrome. This cytochrome may mediate electron transfer to NapA in a similar way that NapB does in heterodimeric Naps. NapC is a membrane-anchored protein harboring four c-type hemes belonging to the NapC/NirT family. In some bacteria, where nitrate reduction catalyzed by Nap is coupled to an energy conserving process, the genes napG and napH are always present. Nap from Shewanella gelidimarina catalyzes nitrate reduction to consume the excess of reducing equivalents generated by consumption of the carbon source, which is in agreement with the lack of napG and napH genes [Shewanella gelidimarina]; the enzyme shows a sulfur-shift mechanism catalytic mechanism, the active site is deeply buried and centered on the Mo atom, which is hexacoordinated to four sulfur atoms of two pyranopterin guanosine dinucleotides, one inorganic sulfur, and one S (Nap) atom from the side chain of a Cys, structure. Above the region of the metal center, the enzyme presents an arginine residue, that is proposed to be key for stabilization and substrate binding. The side chain of this residues probably interacts electrostatically with the substrates, compensating for the negative charge and favoring their interaction with the negatively charged active site. Comparisons of reaction mechanisms of members of the DMSO reductase family and structure analysis and modelling, overview. The NapA (product of the napA gene) is the catalytic subunit that contains the Mo-bisPGD and one 4Fe-4S center involved in electron transfer. Similar to other periplasmic Mo- and W-enzymes, immature NapA contains a signal peptide that is recognized by the TAT (twin arginine translocator) system. Prior to translocation, the two metallic cofactors are incorporated into NapA with the aid of the chaperone NapD, which accompanies the assembled metalloenzyme to the transporter, maturation mechanism of Mo. NapB contains two c-type hemes and is assembled and secreted into the periplasm by the Ccm (cytochrome c maturation) machinery independently from NapA. Once in the periplasm they form the heterodimer NapAB, except in the case of monomeric Naps. It is remarkable that napM is present only when the napB gene is absent. NapM is a tetrahemic c-type cytochrome. This cytochrome may mediate electron transfer to NapA in a similar way that NapB does in heterodimeric Naps. NapC is a membrane-anchored protein harboring four c-type hemes belonging to the NapC/NirT family. In bacteria like Desulfovibrio desulfuricans ATCC 27774 and Escherichia coli K12, where nitrate reduction catalyzed by Nap is coupled to an energy conserving process, the genes napG and napH are always present [Escherichia coli]
Function: physiological function (the Nap enzyme from Cupriavidus necator catalyzes nitrate reduction to consume the excess of reducing equivalents generated by consumption of the carbon source) [Paracoccus pantotrophus, Cupriavidus necator]; physiological function (the Nap enzyme from Rhodobacter sphaeroides catalyzes nitrate reduction to consume the excess of reducing equivalents generated by consumption of the carbon source) [Cereibacter sphaeroides]; physiological function (the Nap enzyme from Shewanella gelidimarina catalyzes nitrate reduction to consume the excess of reducing equivalents generated by consumption of the carbon source) [Shewanella gelidimarina]
Localisation: periplasm [Bradyrhizobium japonicum, Wolinella succinogenes, Shewanella oneidensis, Desulfovibrio desulfuricans, Paracoccus pantotrophus, Pseudomonas sp., Cupriavidus necator, Cereibacter sphaeroides, Shewanella gelidimarina, Desulfitobacterium hafniense, Anaeromyxobacter dehalogenans, Campylobacter jejuni subsp. jejuni, Paracoccus denitrificans, Escherichia coli]
Subunits: the catalytic subunit of Nap is usually encoded in a nap operon together with accessory proteins involved in its maturation (chaperones) and redox proteins that transfer reducing equivalents from the physiological electron donor (quinone pool) to the active site of the enzyme, nap enzyme domain structure analysis, overview [Bradyrhizobium japonicum, Wolinella succinogenes, Shewanella oneidensis, Desulfovibrio desulfuricans, Paracoccus pantotrophus, Pseudomonas sp., Cupriavidus necator, Cereibacter sphaeroides, Shewanella gelidimarina, Desulfitobacterium hafniense, Anaeromyxobacter dehalogenans, Campylobacter jejuni subsp. jejuni, Paracoccus denitrificans, Escherichia coli]
Cloning: gene nap and nap gene cluster, genetic organization and sequence comparisons [Bradyrhizobium japonicum, Wolinella succinogenes, Shewanella oneidensis, Desulfovibrio desulfuricans, Paracoccus pantotrophus, Pseudomonas sp., Cupriavidus necator, Cereibacter sphaeroides, Shewanella gelidimarina, Desulfitobacterium hafniense, Anaeromyxobacter dehalogenans, Campylobacter jejuni subsp. jejuni, Paracoccus denitrificans, Escherichia coli]
Names used: NAP [Bradyrhizobium japonicum, Wolinella succinogenes, Shewanella oneidensis, Desulfovibrio desulfuricans, Paracoccus pantotrophus, Pseudomonas sp., Cupriavidus necator, Cereibacter sphaeroides, Shewanella gelidimarina, Desulfitobacterium hafniense, Anaeromyxobacter dehalogenans, Campylobacter jejuni subsp. jejuni, Paracoccus denitrificans, Escherichia coli]; NapA [Bradyrhizobium japonicum, Wolinella succinogenes, Shewanella oneidensis, Desulfovibrio desulfuricans, Paracoccus pantotrophus, Pseudomonas sp., Cupriavidus necator, Cereibacter sphaeroides, Shewanella gelidimarina, Desulfitobacterium hafniense, Anaeromyxobacter dehalogenans, Campylobacter jejuni subsp. jejuni, Paracoccus denitrificans, Escherichia coli]; napA-beta [Shewanella gelidimarina]; periplasmic nitrate reductase [Bradyrhizobium japonicum, Wolinella succinogenes, Shewanella oneidensis, Desulfovibrio desulfuricans, Paracoccus pantotrophus, Pseudomonas sp., Cupriavidus necator, Cereibacter sphaeroides, Shewanella gelidimarina, Desulfitobacterium hafniense, Anaeromyxobacter dehalogenans, Campylobacter jejuni subsp. jejuni, Paracoccus denitrificans, Escherichia coli]

Sanchez, C.; Itakura, M.; Okubo, T.; Matsumoto, T.; Yoshikawa, H.; Gotoh, A.; Hidaka, M.; Uchida, T.; Minamisawa, K. The nitrate-sensing NasST system regulates nitrous oxide reductase and periplasmic nitrate reductase in Bradyrhizobium japonicum (2014), Environ. Microbiol., 16, 3263-3274 .
Organisms: Bradyrhizobium japonicum
Protein: napA (Q89EN5) (JCM 10833 Q89EN5)
Function: evolution genotyping of different strains from M and G populations, overview. The only mutated gene shared between the strains from populations M and G is bll4572, this gene is mutated in all six strains; metabolism NasST regulates the nitrate-mediated response of nosZ and napE genes, from the dissimilatory denitrification pathway, regulation of nos and nap genes by the NasST system in the absence of nitrate in mutant strains, overview; modeling of regulation of nap and nos genes by NasST system in Bradyrhizobium japonicum strain USDA110 and nasS and Nos++ mutant strains Bradyrhizobium japonicum
Expression: disruption of nasT leads to a marked decrease in nosZ and nap transcription in cells incubated in the presence of nitrate (down-regulated); in the absence of nitrate, mutated nasS, which encodes the nitrate (NO3-)-sensor of the two-component NasST regulatory system, induces expression of nosZ and periplasmic nitrate reductase nap via nasT. Nitrate addition dissociates the NasS-NasT complex in vitro, suggesting the release of the activator NasT (up-regulated)
Localisation: periplasm
Variants: genotyping of different strains from M and G populations, overview. The only mutated gene shared between the strains from populations M and G is bll4572, this gene encodes the Bll4572 protein and is mutated in all six strains. Regulation of nos and nap genes by the NasST system in the absence or presence of nitrate in mutant strains, overview. NasS and NasT form a stable complex that is sensitive to the presence of NO3-/NO2-. Binding of NO3-/NO2- by the sensor NasS triggers the release of NasT, which binds the leader sequence upstream of the nas operon, thereby preventing hairpin formation and allowing complete transcription of the nas operon
Cloning: gene nap, expression analysis
Names used: NAP; periplasmic nitrate reductase